# Gibberellin A7 <=> Gibberellin A3
KEGG reaction R06618

## Equation
Gibberellin A7 <=> Gibberellin A3

## Compounds
* Gibberellin A3 (C01699, C19H22O6)
* Gibberellin A7 (C11867, C19H22O5)

## Substrate-product pairs
* Gibberellin A3 / Gibberellin A7 (RC01581)

## Pathways
* Diterpenoid biosynthesis (map00904)
* Biosynthesis of secondary metabolites (map01110)

## Orthologs
* cytochrome P450 monooxygenase 3 (P450III, CYP69A, K12919)

## Comment
* Cytochrome P450 monooxygenase, P450III
